Pathway figure: Beyond Stressed Self: Evidence for NKG2D Ligand Expression on Healthy Cells
Paper: Beyond Stressed Self: Evidence for NKG2D Ligand Expression on Healthy Cells. Robert A. Eagle, et al. Curr Immunol Rev. 2009 Feb;5(1):22-34. PMC2713595, F2
Candidate Homo sapiens genes, from OCR of the figure and alias matching: KLRK1, CHEK2, CHEK1, ATR, ANTXR1, MMAB, SERPINA2, ATM

Caption: There is evidence that the pathways leading to expression of NKG2D ligands in “stressed cells” could be closely related to those involved in NKG2D ligand expression on healthy cells. A role for ATM/ATR mediated phosphorylation of checkpoint kinase-1(chk1) in NKG2D ligand induction was first reported to occur in response to DNA damage []. Subsequently it has been shown that RAE-1 expression in class switching B cells, and on infection with a transforming retrovirus (Abelson murine leukaemia virus), is dependant on activation-induced cytidine deaminase (AID) mediated chk1 phosphorylation; a pathway that implies a role for ATM []. ATM/ATR and chk1 have also been implicated in the expression of NKG2D ligands on activated T cells []. The precise mechanism by which chk1 induces NKG2D ligand gene expression is unknown. ATM/ATR and chk1 are known to be regulators of cell division. Therefore increased cellular proliferation could be the crucial commonality between these four scenarios that result in NKG2D ligand expression.
